RBM15 (RNA binding motif protein 15)
Homo sapiens, PhosphoSitePlus regulatory sites

Protein type: Oncoprotein; RNA-binding; Spliceosome
UniProt: Q96T37

Modified sites with a known effect (1):
- R578 dimethylation: LLYRDRDrDLYPDSD | function: protein degradation; ubiquitination | process: cell differentiation, inhibited; RNA splicing, inhibited | note: megakaryocyte (MK) and B cell differentiation, methylation controls the RBM15 dosage thereby controling alternative RNA splicing | PMID 26575292
